Type: synthetic organic, approved drug

Targets:
1. MMP7 [MMP7] (inhibitor, inhibition, non-selective; pKd 4.1; human; PMID 15665254)
2. MMP8 [MMP8] (inhibitor, inhibition; pIC50 4.6; human; PMID 7781360)
3.  (pIC50 7.3; plasmodium falciparum 3d7; FACS analysis following 96 hours in culture (third-generation rings); PMID 17698630)
4.  (pIC50 7.7; plasmodium falciparum w2; FACS analysis following 96 hours in culture (third-generation rings); PMID 17698630)
5.  (pIC50 6.3; plasmodium falciparum 3d7; FACS analysis following 48 hours in culture (second-generation rings); PMID 17698630)
6.  (pIC50 6.5; plasmodium falciparum w2; FACS analysis following 48 hours in culture (second-generation rings); PMID 17698630)

Ligand: doxycycline